Pathway figure: p53-dependent ferroptosis signaling in DR
Paper: Ferroptosis-Mediated Cell-Specific Damage: Molecular Cascades and Therapeutic Breakthroughs in Diabetic Retinopathy. Yan Chen, et al. Antioxidants (Basel). 2026 Jan;15(1). PMC12838136, F3
Candidate Homo sapiens genes, from OCR of the figure and alias matching: NCOA4, SLC7A11, SLC3A2, DPP4, NOX1, STAT6, VKORC1L1

Caption: p53-dependent ferroptosis signaling in DR. Elevated p53 promotes ferroptosis in retinal microvascular endothelial cells through a coordinated multi-pronged strategy: (A) Iron Dysregulation: p53 activates ferritinophagy via NCOA4, increasing labile iron pools and Fenton reaction-derived ROS. (B) Antioxidant Inhibition: p53 represses SLC7A11 to impair System Xc− function, depleting glutathione (GSH) and invalidating the GPX4 system. (C) Pro-Peroxidation Mechanisms: p53 drives lipid peroxidation by facilitating the NOX1-DPP4 interaction, enhancing iron uptake via the STAT6-DMT1 axis, and suppressing the anti-ferroptotic VKORC1L1/vitamin K hydroquinone pathway. These converging mechanisms lead to GPX4 depletion, lethal lipid ROS accumulation, and retinal microvascular damage in diabetic retinopathy
